Biosynthesis of asperthecin in Aspergillus nidulans FGSC A4

Organism: Aspergillus nidulans FGSC A4 (NCBI taxon 227321)
Biosynthetic class: PKS
Locus: BN001301.1, positions 1533932-1555677
Annotation: completeness unknown, quality questionable.

Compounds
asperthecin: C15H10O8, 318.0376 Da; SMILES OCC1=CC2=C(C(O)=C1O)C(=O)C1=C(C(O)=C(O)C=C1O)C2=O; database ids npatlas:NPA05176

Genes, in cluster order
ANIA_06004 (CBF70379.1; 270 aa, - strand): actin cytoskeleton protein (VIP1), putative (AFU_orthologue; AFUA_2G10030)
ANIA_06003 (CBF70381.1; 550 aa, + strand): conserved hypothetical protein
ANIA_06002 (CBF70383.1; 417 aa, + strand): FAD-dependent monooxygenase, putative (AFU_orthologue; AFUA_7G00150). predicted role: other
ANIA_06001 (CBF70385.1; 309 aa, - strand): metallo-beta-lactamase domain protein (AFU_orthologue; AFUA_7G00120). predicted role: biosynthetic, additional
ANIA_06000 (CBF70387.1; 1792 aa, + strand): polyketide synthase, putative (JCVI). predicted role: biosynthetic; domain order SAT - PKS_KS(Iterative-KS) - PKS_AT - PT - ACP
ANIA_05999 (CBF70389.1; 1173 aa, + strand): carbamoyl-phosphate synthetase, arginine-specific large chain (Eurofung). predicted role: biosynthetic, additional; domains ATP-grasp, Dala_Dala_lig_C
ANIA_05998 (CBF70391.1; 497 aa, + strand): SET and MYND domain protein, putative (AFU_orthologue; AFUA_2G10080)

References: PMID 18978088